Ortholog: AI-2 transport system permease protein
KEGG ortholog K10557
Symbol: lsrD

[Pathways]
* ABC transporters (map02010)
* Quorum sensing (map02024)

[Functional classification]
* KEGG Orthology (KO) > Brite Hierarchies > Protein families: signaling and cellular processes > Transporters
* Transporters > ABC transporters, prokaryotic type > Saccharide, polyol, and lipid transporters > AI-2 transporter

[Genes in model organisms]
* Escherichia coli K-12 MG1655: lsrD

[Cross-references]
* COG: COG1172
* TC: 3.A.1.2.8

[References]
* Schneider E. ABC transporters catalyzing carbohydrate uptake. Res Microbiol 152:303-10 (2001) doi:10.1016/S0923-2508(01)01201-3
* Taga ME et al. The LuxS-dependent autoinducer AI-2 controls the expression of an ABC transporter that functions in AI-2 uptake in Salmonella typhimurium. Mol Microbiol 42:777-93 (2001) doi:10.1046/j.1365-2958.2001.02669.x
